FMRFaR
Organism: Drosophila melanogaster
Protein name: FMRFamide receptor

Ligands in cell-cell communication lists:
FMRFa (FMRFamide-related peptides): listed by FlyPhoneDB, FlyPhoneDB2; other; high rank; annotation